# 3-(3,5-Diiodo-4-hydroxyphenyl)lactate
KEGG compound C04367

Properties:
- Formula: C9H8I2O4
- Exact mass: 433.8512
- Mol weight: 433.9664

Reactions:
- 3-(3,5-Diiodo-4-hydroxyphenyl)lactate + NAD+ <=> 3,5-Diiodo-4-hydroxyphenylpyruvate + NADH + H+ (R03431, EC 1.1.1.37)

Cross-references:
- PubChem: 7011
- ChEBI: 16122
- NIKKAJI: J2.750.290C
